FAM19A5: innate immunity interactions
Curated in InnateDB. Organism: Homo sapiens.

- CREB1 interacts with FAM19A5 (physical association; FAM19A5 dna). chromatin immunoprecipitation array, lymphocyte, chronic myeloid leukemia cell line, PMID 18160048
- LYL1 interacts with FAM19A5 (physical association; FAM19A5 dna). chromatin immunoprecipitation array, lymphocyte, chronic myeloid leukemia cell line, PMID 18160048